Polr3e (MGI:MGI:1349452)
Organism: Mus musculus
Type: Gene Ontology causal activity model

Other statements:
- Polr3e (part of RNA polymerase III complex) [sequence orthology: GO_REF:0000008]